MNXR108748: NADPH:4-nitroquinoline-N-oxide oxidoreductase

Reaction: 2 H(+) (MNXM1) + 4-nitroquinoline N-oxide (MNXM2490) + 2 NADPH (MNXM738702) = 4-(hydroxyamino)quinoline N-oxide (MNXM2486) + 2 NADP(+) (MNXM5) + H2O (WATER)
Mass and charge balanced.
Compounds:
- H(+) (MNXM1; mnx:PROTON), H, charge 1, SMILES [H+]
- 4-nitroquinoline N-oxide (MNXM2490; chebi:16907), C9H6N2O3, charge 0, SMILES O=[N+]([O-])C1=C2C=CC=CC2=[N+]([O-])C=C1
- NADPH (MNXM738702; chebi:57783), C21H26N7O17P3, charge -4, SMILES NC(=O)C1=CN([C@@H]2O[C@H](COP(=O)([O-])OP(=O)([O-])OC[C@H]3O[C@@H](N4C=NC5=C4N=CN=C5N)[C@H](OP(=O)([O-])[O-])[C@@H]3O)[C@@H](O)[C@H]2O)C=CC1
- 4-(hydroxyamino)quinoline N-oxide (MNXM2486; chebi:28469), C9H8N2O2, charge 0, SMILES [O-][N+]1=C2C=CC=CC2=C(NO)C=C1
- NADP(+) (MNXM5; chebi:58349), C21H25N7O17P3, charge -3, SMILES NC(=O)C1=CC=C[N+]([C@@H]2O[C@H](COP(=O)([O-])OP(=O)([O-])OC[C@H]3O[C@@H](N4C=NC5=C4N=CN=C5N)[C@H](OP(=O)([O-])[O-])[C@@H]3O)[C@@H](O)[C@H]2O)=C1
- H2O (WATER; mnx:WATER), H2O, charge 0, SMILES [H]O[H]
EC numbers: 1.7.1.9 (nitroquinoline-N-oxide reductase)

The same reaction in each source database:
- KEGG R04229 (NADPH:4-nitroquinoline-N-oxide oxidoreductase): 4-Nitroquinoline N-oxide + 2 NADPH + 2 H+ <=> 4-Hydroxyaminoquinoline N-oxide + 2 NADP+ + H2O
- Rhea 22476: 4-(hydroxyamino)quinoline N-oxide + 2 NADP(+) + H2O = 4-nitroquinoline N-oxide + 2 NADPH + 2 H(+)
- ModelSEED rxn02952 (NADPH:4-nitroquinoline-N-oxide oxidoreductase; 4-(hydroxyamino)quinoline N-oxide:NADP+ oxidoreductase; 4-nitroquinoline 1-oxide reductase; 4NQO reductase; NAD(P)H2:4-nitroquinoline-N-oxide oxidoreductase; R04229; nitroquinoline-N-oxide reductase): 2 NADPH + 2 H+ + 4-Nitroquinoline 1-oxide = H2O + 2 NADP + 4-Hydroxyaminoquinoline N-oxide
